EC 3.1.1.60: bis(2-ethylhexyl)phthalate esterase (BRENDA)

Protein:
- Homo sapiens, Rattus norvegicus, Achromobacter denitrificans, Achromobacter denitrificans SP1, Bacillus mojavensis, Bacillus mojavensis B1811, Acinetobacter sp. LMB-5, Fusarium culmorum [Choi 2013, Pradeep 2015, Zhang 2018, Fang 2017, Ahuactzin-Perez 2016]
- wheat; Triticum aestivum [Krell 1984, Krell 1986]
- wheat; var. Kolibri; Triticum aestivum [Krell 1985]

Natural substrates and products:
- bis(2-ethylhexyl)phthalate + H2O -> 2-ethylhexyl phthalate + 2-ethylhexan-1-ol; Triticum aestivum, Homo sapiens, Rattus norvegicus [Krell 1984, Krell 1985, Krell 1986, Choi 2013]

Substrates and products:
- 4-nitrophenyl acetate + H2O -> 4-nitrophenol + acetate; Triticum aestivum, Achromobacter denitrificans, Achromobacter denitrificans SP1, Bacillus mojavensis, Bacillus mojavensis B1811 [Krell 1985, Pradeep 2015, Zhang 2018]
- 4-nitrophenyl acylester + H2O -> 4-nitrophenol + carboxylic acid (with optimum chain-length C6 to C8, cleavage of bis(2-ethylhexyl)phthalate is 10000times slower than cleavage of 4-nitrophenyl octanoate); Triticum aestivum [Krell 1984]
- 4-nitrophenyl butanoate + H2O -> 4-nitrophenol + butanoate; Bacillus mojavensis, Bacillus mojavensis B1811 [Zhang 2018]
- 4-nitrophenyl octanoate + H2O -> 4-nitrophenol + octanoate; Bacillus mojavensis, Bacillus mojavensis B1811 [Zhang 2018]
- benzylbutylphthalate + H2O -> ?; Bacillus mojavensis, Bacillus mojavensis B1811 [Zhang 2018]
- bis(2-ethylhexyl)phthalate + H2O -> 2-ethylhexyl phthalate + 2-ethylhexan-1-ol; Bacillus mojavensis, Bacillus mojavensis B1811, Acinetobacter sp. LMB-5, Fusarium culmorum [Zhang 2018, Fang 2017, Ahuactzin-Perez 2016]
- di(2-ethylhexyl)phthalate + H2O -> 2-ethylhexyl phthalate + 2-ethylhexan-1-ol; Achromobacter denitrificans, Achromobacter denitrificans SP1 [Pradeep 2015]
- dibutylphthalate + H2O -> butylphthalate + butanol; Bacillus mojavensis, Acinetobacter sp. LMB-5 [Zhang 2018, Fang 2017]
- diethylphthalate + H2O -> ethylphthalate + ethanol; Acinetobacter sp. LMB-5 [Fang 2017]
- dimethylphthalate + H2O -> methylphthalate + methanol; Acinetobacter sp. LMB-5 [Fang 2017]
- dipentylphthalate + H2O -> pentylphthalate + pentanol; Bacillus mojavensis [Zhang 2018]

Metals and ions:
- Cu2+ (1 mM, 127% of initial activity); Acinetobacter sp. LMB-5 [Fang 2017]
- Fe3+ (1 mM, 162% of initial activity); Acinetobacter sp. LMB-5 [Fang 2017]
- Mn2+ (0.25 mM, maximum esterase activity); Achromobacter denitrificans [Pradeep 2015]

Inhibitors (-):
- cleavage of bis(2-ethylhexyl)phthalate is strongly inhibited by a wheat cell wall and by a triglyceride preparation, cleavage of the water-soluble substrate, 4-nitrophenylacetate is not inhibited; Triticum aestivum [Krell 1985]
- 4-mercuribenzoate (complete inhibition at 1 mM, 80% inhibition at 0.1 mM); Triticum aestivum [Krell 1984]
- 4-nitrophenyl phosphate; Triticum aestivum [Krell 1984]
- 4-nitrophenyl-diethyl phosphate (synonym: Paraoxon, complete inhibition at 0.1 and 1 mM); Triticum aestivum [Krell 1984]
- Ca2+ (1 mM, 45.5% residual activity); Acinetobacter sp. LMB-5 [Fang 2017]
- cholate; Triticum aestivum [Krell 1984]
- deoxycholate; Triticum aestivum [Krell 1984]
- diisopropylfluorophosphate (complete inhibition at 1 mM, 80% inhibition at 0.1 mM); Triticum aestivum [Krell 1984]
- Dimethylsulfoxide (70% inihibition at 5%); Triticum aestivum [Krell 1984]
- dodecyl beta-maltoside; Triticum aestivum [Krell 1984]
- eserine (complete inhibition at 1 mM, 80% inhibition at 0.1 mM); Triticum aestivum [Krell 1984]
- ethyleneglycolmonomethyl ether (70% inihibition at 5%); Triticum aestivum [Krell 1984]
- HgCl2 (complete inhibition at 1 mM, 80% inhibition at 0.1 mM); Triticum aestivum [Krell 1984]
- K+ (1 mM, 55.8% residual activity); Acinetobacter sp. LMB-5 [Fang 2017]
- Lubrol Px; Triticum aestivum [Krell 1984]
- Mg2+ (1 mM, 15.4% residual activity); Acinetobacter sp. LMB-5 [Fang 2017]
- Na+ (1 mM, 54.3% residual activity); Acinetobacter sp. LMB-5 [Fang 2017]
- phenylmethylsulfonyl fluoride (75% inhibition at 1 mM); Triticum aestivum [Krell 1984]
- Span-20; Triticum aestivum [Krell 1984]
- taurocholate; Triticum aestivum [Krell 1984]
- Triton X-100; Triticum aestivum [Krell 1984]
- Tween-20; Triticum aestivum [Krell 1984]
- Tween-80; Triticum aestivum [Krell 1984]
- Zn2+ (1 mM, 21.5% residual activity); Acinetobacter sp. LMB-5 [Fang 2017]

KM:
- 0.005 mM for bis(2-ethylhexyl)phthalate (30°C); Triticum aestivum [Krell 1984]
- 1.308 mM for 4-nitrophenyl acetate (50°C, pH 8.0); Achromobacter denitrificans [Pradeep 2015]

kcat:
- 0.0000833 s-1 for bis(2-ethylhexyl)phthalate; Triticum aestivum [Krell 1984]

Specific activity:
- 0.00077 µmol/min/mg; Triticum aestivum [Krell 1984]
- 89.5 µmol/min/mg (substrate 4-nitrophenyl acetate, pH 50°C, pH 8.0); Achromobacter denitrificans [Pradeep 2015]

Function:
- evolution (an esterase-mediated pathway in rat liver might occur predominantly rather than in human liver although it is comparable between human and rat); Homo sapiens, Rattus norvegicus [Choi 2013]
- metabolism (an esterase-mediated pathway in rat liver might occur predominantly rather than in human liver although it is comparable between human and rat); Homo sapiens, Rattus norvegicus [Choi 2013]
- physiological function (strains grows in mineral salt medium containing dimethyl phthalate, diethyl phthalate, di-n-butyl phthalate, and di-(2-ethylhexyl) phthalate. The consumption of dimethyl phthalate, diethyl phthalate, di-n-butyl phthalate is up to 98.87%, 94.94%, and 72.15%, respectively); Acinetobacter sp. LMB-5 [Fang 2017]
- physiological function (the bis(2-ethylhexyl)phthalate biodegradation pathway appears to proceed by enzymatic ester hydrolysis of bis(2-ethylhexyl)phthalate with the formation of mono(2-ethylhexyl) phthalate. Final product of the pathway is 2,3-butanediol); Fusarium culmorum [Ahuactzin-Perez 2016]

Localisation:
- cytosol; Homo sapiens, Rattus norvegicus [Choi 2013]
- microsome; Homo sapiens [Choi 2013]
- microsome (higher enzyme activity compared to cytosol); Rattus norvegicus [Choi 2013]

Source tissue:
- enzyme activity in human intestine is 2.4fold higher than that in human liver; Homo sapiens [Choi 2013]
- enzyme activity in rat intestine is 1.7fold less than that in rat liver; Rattus norvegicus [Choi 2013]
- cell suspension culture; Triticum aestivum [Krell 1986]
- intestine; Homo sapiens, Rattus norvegicus [Choi 2013]
- leaf; Triticum aestivum [Krell 1984, Krell 1985, Krell 1986]
- liver; Homo sapiens, Rattus norvegicus [Choi 2013]

Subunits:
- x * 22000, SDS-PAGE; Triticum aestivum [Krell 1984]
- x * 40340, calculated from sequence, x * 40000, SDS-PAGE; Acinetobacter sp. LMB-5 [Fang 2017]
- x * 53000, SDS-PAGE; Achromobacter denitrificans [Pradeep 2015]

Molecular weight:
- 22000 Da (x * 22000, SDS-PAGE); Triticum aestivum [Krell 1984]
- 38000 Da (gel filtration); Triticum aestivum [Krell 1984, Krell 1985]

pH optimum:
- 6-9 (broad); Triticum aestivum [Krell 1984]
- 7; Acinetobacter sp. LMB-5 [Fang 2017]
- 8; Achromobacter denitrificans [Pradeep 2015]

pH range:
- 5-7; Acinetobacter sp. LMB-5 [Fang 2017]

Temperature optimum:
- 30 °C (assay at); Triticum aestivum [Krell 1984]
- 40 °C (rapid loss of activity above); Acinetobacter sp. LMB-5 [Fang 2017]
- 50 °C; Achromobacter denitrificans [Pradeep 2015]

pI:
- 9.1 (calculated from sequence); Acinetobacter sp. LMB-5 [Fang 2017]

Storage:
- 4°C, half-life: 1 week for the enzyme from first steps of purification, 1 day for the enzyme from last steps of purification and purified enzyme; Triticum aestivum [Krell 1984]

Organic solvents:
- dimethyl sulfoxide (high activity in the presence of 10% v/v); Acinetobacter sp. LMB-5 [Fang 2017]
- Methanol (high activity in the presence of 10% v/v); Acinetobacter sp. LMB-5 [Fang 2017]

Cloning:
- expression in Escherichia coli; Acinetobacter sp. LMB-5 [Fang 2017]

Application:
- degradation (Fusarium culmorum degrades 95% of 1000 mg/l di(2-ethylhexyl) phthalate within 60 h of growth. Di(2-ethylhexyl) phthalate is fully metabolized wth butanediol as the final product); Fusarium culmorum [Ahuactzin-Perez 2016]
- degradation (di(2-ethylhexyl) phthalate, dibutyl phthalate, benzyl butyl phthalate and dipentyl phthalate can be almost completely degraded within four days in mineral salt medium under shaking conditions. 5.9% of the dimethyl phthalate and 42.9% of the diethyl phthalate present, are degraded under the same conditions. At temperatures of 10-50°C, strain B1811 is able to grow and utilize all the phthalate esters except for dimethylphthalate); Bacillus mojavensis [Zhang 2018]
- synthesis (optimum conditions for the production of the maximum (30.5 U) intracellular esterase, are 10 mM di(2-ethylhexyl)phthalate and 72 h incubation at pH 8.0 were found as optimum conditions); Achromobacter denitrificans [Pradeep 2015]

Names used:
- Est 3563; Acinetobacter sp. LMB-5 [Fang 2017]

References:
[Krell 1984] Krell, H.W.; Sandermann, H. Plant biochemistry of xenobiotics. Purification and properties of a wheat esterase hydrolyzing the plasticizer chemical, bis(2-ethylhexyl)phthalate (1984), Eur. J. Biochem., 143, 57-62.
[Krell 1985] Krell, H.W.; Sandermann, H. Compartmentation of the plant metabolic enzymes for the persistent plasticizer chemical, bis-2-(ethylhexyl)-phthalate (1985), Plant Sci., 40, 87-93.
[Krell 1986] Krell, H.W.; Sandermann, H. Metabolism of the persistent plasticizer chemical bis(2-ethylhexyl) phthalate in cell suspension cultures of wheat (Triticum aestivum L.). Discrepancy from the intact plant (1986), J. Agric. Food Chem., 34, 194-198.
[Choi 2013] Choi, K.; Joo, H.; Campbell, J.L.; Andersen, M.E.; Clewell, H.J. In vitro intestinal and hepatic metabolism of di(2-ethylhexyl) phthalate (DEHP) in human and rat (2013), Toxicol. In Vitro, 27, 1451-1457.
[Pradeep 2015] Pradeep, S.; Josh, M.; Hareesh, E.; Kumar, S.; Benjamin, S. Achromobacter denitrificans strain SP1 produces an intracellular esterase upon utilizing di(2ethylhexyl)phthalate (2015), Int. Biodeter. Biodegrad., 105, 160-167 .
[Zhang 2018] Zhang, J.; Zhang, C.; Zhu, Y.; Li, J.; Li, X. Biodegradation of seven phthalate esters by Bacillus mojavensis B1811 (2018), Int. Biodeter. Biodegrad., 132, 200-207 .
[Fang 2017] Fang, Y.; Zhang, L.; Wang, J.; Zhou, Y.; Ye, B. Biodegradation of phthalate esters by a newly isolated Acinetobacter sp. strain LMB-5 and characteristics of its esterase (2017), Pedosphere, 27, 606-615 .
[Ahuactzin-Perez 2016] Ahuactzin-Perez, M.; Tlecuitl-Beristain, S.; Garcia-Davila, J.; Gonzalez-Perez, M.; Gutierrez-Ruiz, M.C.; Sanchez, C. Degradation of di(2-ethyl hexyl) phthalate by Fusarium culmorum Kinetics, enzymatic activities and biodegradation pathway based on quantum chemical modeling pathway based on quantum chemical modeling (2016), Sci. Total Environ., 566-567, 1186-1193 .